Formaldehyde Assimilation

ModelSEED biochemistry holds 33 reactions in this class.

Broader classes: C1 Compound Utilization and Assimilation; Degradation/Utilization/Assimilation

Pathways whose reactions all fall in this class (7):
- formaldehyde assimilation I (serine pathway) (17 reactions)
- formaldehyde assimilation II (assimilatory RuMP Cycle) (10 reactions)
- formaldehyde assimilation III (dihydroxyacetone cycle) (13 reactions)
- glycine biosynthesis I (2 reactions)
- pentose phosphate pathway (non-oxidative branch) (6 reactions)
- pentose phosphate pathway (oxidative branch) II (2 reactions)
- pentose phosphate pathway (partial) (3 reactions)